MNXR118187: reaction in the MetaNetX namespace

Reaction: diethylamine (MNXM17274) + H(+) (MNXM1) + O2 (MNXM735438) + NADPH (MNXM738702) = NADP(+) (MNXM5) + diethylamine N-oxide (MNXM97504) + H2O (WATER)
Mass and charge balanced.
EC numbers: 1.14.13

The same reaction in each source database:
- MetaCyc RXN-13591: diethylamine + dioxygen + NADPH => diethylamine N-oxide + H2O + NADP+
- ModelSEED rxn44424: NADPH + O2 + diethylamine = H2O + NADP + diethylamine N-oxide
